Organism: Rhodobacterales
Source: RegPrecise 3
Regulator type: RNA regulatory element
Genomes: Silicibacter TM1040 (1 genes); Sulfitobacter sp. EE-36 (1 genes); Roseovarius nubinhibens ISM (1 genes); Oceanicaulis alexandrii HTCC2633 (1 genes); Rhodobacter sphaeroides 2.4.1 (1 genes); Jannaschia sp. CCS1 (1 genes); Loktanella vestfoldensis SKA53 (1 genes); Roseobacter sp. MED193 (1 genes); Roseovarius sp. 217 (1 genes)

Regulated gene orthologs, most conserved first:
- rpsO (SSU ribosomal protein S15p (S13e)): 9 of 9 genomes (TM1040_0081, EE36_05853, ISM_06390, OA2633_10304, RSP_1111, Jann_4030, SKA53_12563, MED193_13063, ROS217_09385)

Regulog: S15 - Rhodobacterales
Biological process: Ribosome biogenesis
Regulator family: RF00114
